Type: protein
Organism: Homo sapiens

Targets:
[this protein] is a component of RNA Polymerase I (complex). PMID 22260999
[this protein] increases the expression of ABCB1 by transcriptional regulation (indirect). PMID 16373708
[this protein] increases the expression of BCL2 by transcriptional regulation (indirect). PMID 16373708

Regulator: POLR1H
Identifier: Q9P1U0
Protein name: DNA-directed RNA polymerase I subunit RPA12